4-(Hydroxylamino)-N,N-dimethylaniline
KEGG compound C19681
Also called: 4-(Dimethylamino)-N-hydroxyaniline

Properties:
  Formula: C8H12N2O
  Exact mass: 152.0950
  Mol weight: 152.19

Reactions:
  Ethanol + N,N-Dimethyl-4-nitrosoaniline <=> Acetaldehyde + 4-(Hydroxylamino)-N,N-dimethylaniline (R09552, EC 1.1.99.36)
  Methanol + N,N-Dimethyl-4-nitrosoaniline <=> Formaldehyde + 4-(Hydroxylamino)-N,N-dimethylaniline (R09553, EC 1.1.99.37)

Cross-references:
  PubChem: 135626149
